Piperonyl Butoxide
Anopheles hyrcanus, Comparative Toxicogenomics Database, MeSH D010882

Effects on cell and tissue processes:
- Piperonyl Butoxide results in increased response to pyrethroid, in Body Regions (PMID 28743278)
- [Piperonyl Butoxide results in increased response to pyrethroid] which results in increased susceptibility to decamethrin, in Body Regions (PMID 28743278)
- [Piperonyl Butoxide results in increased response to pyrethroid] which results in increased susceptibility to Permethrin, in Body Regions (PMID 28743278)
